L-lysine Biosynthesis (MetaCyc pathway class)

ModelSEED biochemistry holds 34 reactions in this class.

Broader classes: Proteinogenic Amino Acid Biosynthesis; Amino Acid Biosynthesis

Pathways whose reactions all fall in this class (6):
- L-lysine biosynthesis I (10 reactions)
- L-lysine biosynthesis II (10 reactions)
- L-lysine biosynthesis III (8 reactions)
- L-lysine biosynthesis IV (9 reactions)
- L-lysine biosynthesis V (14 reactions)
- L-lysine biosynthesis VI (8 reactions)